EC 2.7.1.170: anhydro-N-acetylmuramic acid kinase

Other names: anhMurNAc kinase
Class: Transferases (EC 2.-.-.-) > Transferring phosphorus-containing groups (EC 2.7.-.-) > Phosphotransferases with an alcohol group as acceptor (EC 2.7.1.-)
Reaction catalysed:
- 1,6-anhydro-N-acetyl-beta-muramate + ATP + H2O = N-acetyl-D-muramate 6-phosphate + ADP + H(+)
Rhea reactions: 1,6-anhydro-N-acetyl-beta-muramate + ATP + H2O = N-acetyl-D-muramate 6-phosphate + ADP + H(+) (RHEA:24952)
Comments:
- This enzyme, along with EC 4.2.1.126, is required for the utilization of anhydro-N-acetylmuramic acid in proteobacteria.
- The substrate is either imported from the medium or derived from the bacterium's own cell wall murein during cell wall recycling.
- The product N-acetylmuramate 6-phosphate is produced as a 7:1 mixture of the alpha- and beta-anomers.
- Formerly EC 2.7.1.n1.
Pathways recorded on its proteins:
- Amino-sugar metabolism; 1,6-anhydro-N-acetylmuramate degradation (261)
- Cell wall biogenesis; peptidoglycan recycling (261)

Swiss-Prot proteins (261 in 260 organisms):
- Acaryochloris marina (strain MBIC 11017): anmK (B0CAA5)
- Acidiphilium cryptum (strain JF-5): anmK (A5FWG7)
- Acidithiobacillus ferrooxidans (strain ATCC 23270 / DSM 14882 / CIP 104768 / NCIMB 8455) (Ferrobacillus ferrooxidans (strain ATCC 23270)): anmK (B7J3S7)
- Acinetobacter baylyi (strain ATCC 33305 / BD413 / ADP1): anmK (Q6FG11)
- Actinobacillus pleuropneumoniae serotype 3 (strain JL03): anmK (B0BRC9)
- Actinobacillus pleuropneumoniae serotype 5b (strain L20): anmK (A3N2I3)
- Actinobacillus pleuropneumoniae serotype 7 (strain AP76): anmK (B3GYL7)
- Agrobacterium fabrum (strain C58 / ATCC 33970) (Agrobacterium tumefaciens (strain C58)): anmK (Q8UED3)
- Albidiferax ferrireducens (strain ATCC BAA-621 / DSM 15236 / T118) (Rhodoferax ferrireducens): anmK (Q220S7)
- Aliivibrio fischeri (strain ATCC 700601 / ES114) (Vibrio fischeri): anmK (Q5E084)
- Azorhizobium caulinodans (strain ATCC 43989 / DSM 5975 / JCM 20966 / LMG 6465 / NBRC 14845 / NCIMB 13405 / ORS 571): anmK (A8IFI2)
- Bacillus anthracis: anmK (Q81QG0)
- Bacillus anthracis (strain A0248): anmK (C3PA65)
- Bacillus anthracis (strain CDC 684 / NRRL 3495): anmK (C3LIG8)
- Bacillus cereus (strain 03BB102): anmK (C1EUL0)
- Bacillus cereus (strain AH187): anmK (B7HRD6)
- Bacillus cereus (strain AH820): anmK (B7JNT4)
- Bacillus cereus (strain ATCC 10987 / NRS 248): anmK (Q737Z7)
- Bacillus cereus (strain ATCC 14579 / DSM 31 / CCUG 7414 / JCM 2152 / NBRC 15305 / NCIMB 9373 / NCTC 2599 / NRRL B-3711): anmK (Q81DH0)
- Bacillus cereus (strain B4264): anmK (B7H7M2)
- Bacillus cereus (strain G9842): anmK (B7IX20)
- Bacillus cereus (strain Q1): anmK (B9J0X9)
- Bacillus cereus (strain ZK / E33L): anmK (Q63BB2)
- Bacillus mycoides (strain KBAB4) (Bacillus weihenstephanensis): anmK (A9VFV1)
- Bacillus thuringiensis (strain Al Hakam): anmK (A0RE53)
- Bacillus thuringiensis subsp. konkukian (strain 97-27): anmK (Q6HIP4)
- Beutenbergia cavernae (strain ATCC BAA-8 / DSM 12333 / CCUG 43141 / JCM 11478 / NBRC 16432 / NCIMB 13614 / HKI 0122): anmK (C5BV64)
- Bordetella avium (strain 197N): anmK (Q2KV10)
- Bordetella bronchiseptica (strain ATCC BAA-588 / NCTC 13252 / RB50) (Alcaligenes bronchisepticus): anmK (Q7WFC8)
- Bordetella parapertussis (strain 12822 / ATCC BAA-587 / NCTC 13253): anmK (Q7W3Z6)
- Bordetella pertussis (strain Tohama I / ATCC BAA-589 / NCTC 13251): anmK (Q7VUW3)
- Bordetella petrii (strain ATCC BAA-461 / DSM 12804 / CCUG 43448 / CIP 107267 / Se-1111R): anmK (A9I280)
- Bradyrhizobium diazoefficiens (strain JCM 10833 / BCRC 13528 / IAM 13628 / NBRC 14792 / USDA 110): anmK (Q89M62)
- Brucella abortus (strain 2308): anmK (Q2YNQ9)
- Brucella abortus biovar 1 (strain 9-941): anmK (Q57DI4)
- Brucella anthropi (strain ATCC 49188 / DSM 6882 / CCUG 24695 / JCM 21032 / LMG 3331 / NBRC 15819 / NCTC 12168 / Alc 37) (Ochrobactrum anthropi): anmK (A6X3N5)
- Brucella canis (strain ATCC 23365 / NCTC 10854 / RM-666): anmK (A9MAU6)
- Brucella melitensis biotype 1 (strain ATCC 23456 / CCUG 17765 / NCTC 10094 / 16M): anmK (Q8YGV9)
- Brucella suis (strain ATCC 23445 / NCTC 10510): anmK (B0CLQ0)
- Brucella suis biovar 1 (strain 1330): anmK (Q8G104)
- Burkholderia ambifaria (strain ATCC BAA-244 / DSM 16087 / CCUG 44356 / LMG 19182 / AMMD) (Burkholderia cepacia (strain AMMD)): anmK (Q0BI88)
- Burkholderia ambifaria (strain MC40-6): anmK (B1YTD4)
- Burkholderia cenocepacia (strain ATCC BAA-245 / DSM 16553 / LMG 16656 / NCTC 13227 / J2315 / CF5610) (Burkholderia cepacia (strain J2315)): anmK (B4EET3)
- Burkholderia cenocepacia (strain HI2424): anmK (A0K4K8)
- Burkholderia lata (strain ATCC 17760 / DSM 23089 / LMG 22485 / NCIMB 9086 / R18194 / 383): anmK (Q39JJ7)
- Burkholderia mallei (strain ATCC 23344): anmK (Q62HB5)
- Burkholderia mallei (strain NCTC 10229): anmK (A2S587)
- Burkholderia orbicola (strain AU 1054): anmK (Q1BZ42)
- Burkholderia orbicola (strain MC0-3): anmK (B1JVU7)
- Burkholderia pseudomallei (strain 1106a): anmK (A3NZ74)
- Burkholderia pseudomallei (strain 1710b): anmK (Q3JNR7)
- Burkholderia pseudomallei (strain K96243): anmK (Q63QW9)
- Burkholderia thailandensis (strain ATCC 700388 / DSM 13276 / CCUG 48851 / CIP 106301 / E264): anmK (Q2SZ63)
- Burkholderia vietnamiensis (strain G4 / LMG 22486) (Burkholderia cepacia (strain R1808)): anmK (A4JBK7)
- Caldanaerobacter subterraneus subsp. tengcongensis (strain DSM 15242 / JCM 11007 / NBRC 100824 / MB4) (Thermoanaerobacter tengcongensis): anmK (Q8RD30)
- Caulobacter vibrioides (strain ATCC 19089 / CIP 103742 / CB 15) (Caulobacter crescentus): anmK (Q9A757)
- Cereibacter sphaeroides (strain ATCC 17023 / DSM 158 / JCM 6121 / CCUG 31486 / LMG 2827 / NBRC 12203 / NCIMB 8253 / ATH 2.4.1.) (Rhodobacter sphaeroides): anmK (Q3J3I2)
- Chelativorans sp. (strain BNC1): anmK (Q11ED3)
- Chromobacterium violaceum (strain ATCC 12472 / DSM 30191 / JCM 1249 / CCUG 213 / NBRC 12614 / NCIMB 9131 / NCTC 9757 / MK): anmK (Q7NV67)
- Chromohalobacter israelensis (strain ATCC BAA-138 / DSM 3043 / CIP 106854 / NCIMB 13768 / 1H11) (Chromohalobacter salexigens): anmK (Q1QT13)
- Clostridioides difficile (strain 630) (Peptoclostridium difficile): anmK (Q184N9)
- Colwellia psychrerythraea (strain 34H / ATCC BAA-681) (Vibrio psychroerythus): anmK (Q47V03)
- Coxiella burnetii (strain CbuG_Q212) (Coxiella burnetii (strain Q212)): anmK (B6J2L3)
- Coxiella burnetii (strain CbuK_Q154) (Coxiella burnetii (strain Q154)): anmK (B6J4Z9)
- Coxiella burnetii (strain Dugway 5J108-111): anmK (A9KEL6)
- Coxiella burnetii (strain RSA 331 / Henzerling II): anmK (A9NAH7)
- Coxiella burnetii (strain RSA 493 / Nine Mile phase I): anmK (Q83EX9)
- Crocosphaera subtropica (strain ATCC 51142 / BH68) (Cyanothece sp. (strain ATCC 51142)): anmK (B1WUB0)
- Cronobacter sakazakii (strain ATCC BAA-894) (Enterobacter sakazakii): anmK (A7MMK0)
- Cupriavidus metallidurans (strain ATCC 43123 / DSM 2839 / NBRC 102507 / CH34) (Ralstonia metallidurans): anmK (Q1LRC5)
- Cupriavidus pinatubonensis (strain JMP 134 / LMG 1197) (Cupriavidus necator (strain JMP 134)): anmK (Q475S7)
- Cyanothece sp. (strain PCC 7425 / ATCC 29141): anmK (B8HX39)
- Deinococcus geothermalis (strain DSM 11300 / CIP 105573 / AG-3a): anmK (Q1J3J2)
- Edwardsiella ictaluri (strain 93-146): anmK (C5BE34)
- Enterobacter sp. (strain 638): anmK (A4W9V7)
- Erwinia tasmaniensis (strain DSM 17950 / CFBP 7177 / CIP 109463 / NCPPB 4357 / Et1/99): anmK (B2VEN5)
- Escherichia coli (strain 55989 / EAEC): anmK (B7L5J3)
- Escherichia coli (strain ATCC 8739 / DSM 1576 / NBRC 3972 / NCIMB 8545 / WDCM 00012 / Crooks): anmK (B1IQB4)
- Escherichia coli (strain K12 / DH10B): anmK (B1XFV2)
- Escherichia coli (strain K12 / MC4100 / BW2952): anmK (C4ZYA3)
- Escherichia coli (strain K12): anmK (P77570)
- Escherichia coli (strain SE11): anmK (B6IB79)
- Escherichia coli (strain SMS-3-5 / SECEC): anmK (B1LEP6)
- Escherichia coli (strain UTI89 / UPEC): anmK (Q1RBF5)
- Escherichia coli O127:H6 (strain E2348/69 / EPEC): anmK (B7URY1)
- Escherichia coli O139:H28 (strain E24377A / ETEC): anmK (A7ZMA2)
- Escherichia coli O157:H7: anmK (Q8X644)
- Escherichia coli O157:H7 (strain EC4115 / EHEC): anmK (B5Z474)
- Escherichia coli O17:K52:H18 (strain UMN026 / ExPEC): anmK (B7NB94)
- Escherichia coli O1:K1 / APEC: anmK (A1ABI5)
- Escherichia coli O45:K1 (strain S88 / ExPEC): anmK (B7M9Z4)
- Escherichia coli O6:H1 (strain CFT073 / ATCC 700928 / UPEC): anmK (Q8FH85)
- Escherichia coli O6:K15:H31 (strain 536 / UPEC): anmK (Q0THI8)
- Escherichia coli O7:K1 (strain IAI39 / ExPEC): anmK (B7NTZ2)
- Escherichia coli O8 (strain IAI1): anmK (B7M0J7)
- Escherichia coli O81 (strain ED1a): anmK (B7MVB8)
- Escherichia coli O9:H4 (strain HS): anmK (A8A0I3)
- Escherichia fergusonii (strain ATCC 35469 / DSM 13698 / CCUG 18766 / IAM 14443 / JCM 21226 / LMG 7866 / NBRC 102419 / NCTC 12128 / CDC 0568-73): anmK (B7LQN0)
- Francisella tularensis subsp. novicida (strain ATCC 15482 / CCUG 33449 / U112): anmK (A0Q7I7)
- Gamma-proteobacterium EBAC31A08: anmK (Q9F7Q9)
- Glaesserella parasuis serovar 5 (strain SH0165) (Haemophilus parasuis): anmK (B8F4V0)
- Gloeobacter violaceus (strain ATCC 29082 / PCC 7421): anmK (Q7NEY1)
- Gloeothece citriformis (strain PCC 7424) (Cyanothece sp. (strain PCC 7424)): anmK (B7KIQ6)
- Gluconobacter oxydans (strain 621H) (Gluconobacter suboxydans): anmK (Q5FSJ7)
- Haemophilus influenzae (strain ATCC 51907 / DSM 11121 / KW20 / Rd): anmK (P44861)
- Hahella chejuensis (strain KCTC 2396): anmK (Q2S8Y7)
- Hydrogenovibrio crunogenus (strain DSM 25203 / XCL-2) (Thiomicrospira crunogena): anmK (Q31IS6)
- Idiomarina loihiensis (strain ATCC BAA-735 / DSM 15497 / L2-TR): anmK (Q5QVP3)
- Jannaschia sp. (strain CCS1): anmK1 (Q28RF2), anmK2 (Q28KN6)
- Klebsiella pneumoniae subsp. pneumoniae (strain ATCC 700721 / MGH 78578): anmK (A6T9Y8)
- Klebsiella variicola (strain 342) (Klebsiella pneumoniae): anmK (B5XWN7)
- Legionella pneumophila (strain Corby): anmK (A5IBP5)
- Legionella pneumophila (strain Lens): anmK (Q5WWU5)
- Legionella pneumophila (strain Paris): anmK (Q5X5G2)
- Legionella pneumophila subsp. pneumophila (strain Philadelphia 1 / ATCC 33152 / DSM 7513): anmK (Q5ZVN7)
- Mannheimia succiniciproducens (strain KCTC 0769BP / MBEL55E): anmK (Q65R57)
- Mesorhizobium japonicum (strain LMG 29417 / CECT 9101 / MAFF 303099) (Mesorhizobium loti (strain MAFF 303099)): anmK (Q986R4)
- Methylobacterium nodulans (strain LMG 21967 / CNCM I-2342 / ORS 2060): anmK (B8IS49)
- Methylorubrum extorquens (strain CM4 / NCIMB 13688) (Methylobacterium extorquens): anmK (B7KT22)
- Methylorubrum populi (strain ATCC BAA-705 / NCIMB 13946 / BJ001) (Methylobacterium populi): anmK (B1ZHK6)
- Microcystis aeruginosa (strain NIES-843 / IAM M-2473): anmK (B0JSC7)
- Neisseria gonorrhoeae (strain ATCC 700825 / FA 1090): anmK (Q5F6H5)
- Neisseria gonorrhoeae (strain NCCP11945): anmK (B4RQI7)
- Neisseria meningitidis serogroup A / serotype 4A (strain DSM 15465 / Z2491): anmK (Q9JSW1)
- Neisseria meningitidis serogroup B (strain ATCC BAA-335 / MC58): anmK (Q9K118)
- Neisseria meningitidis serogroup C (strain 053442): anmK (A9M2L4)
- Neisseria meningitidis serogroup C / serotype 2a (strain ATCC 700532 / DSM 15464 / FAM18): anmK (A1KVQ5)
- Nitrobacter winogradskyi (strain ATCC 25391 / DSM 10237 / CIP 104748 / NCIMB 11846 / Nb-255): anmK (Q3SS13)
- Nitrosococcus oceani (strain ATCC 19707 / BCRC 17464 / JCM 30415 / NCIMB 11848 / C-107): anmK (Q3JCM5)
- Nitrosomonas europaea (strain ATCC 19718 / CIP 103999 / KCTC 2705 / NBRC 14298): anmK (Q82UQ3)
- Nitrosospira multiformis (strain ATCC 25196 / NCIMB 11849 / C 71): anmK (Q2YBK8)
- Nostoc sp. (strain PCC 7120 / SAG 25.82 / UTEX 2576): anmK (Q8YNP4)
- Paraburkholderia xenovorans (strain LB400): anmK (Q13UB5)
- Paramagnetospirillum magneticum (strain ATCC 700264 / AMB-1) (Magnetospirillum magneticum): anmK (Q2W2T7)
- Parasynechococcus marenigrum (strain WH8102): anmK (Q7U4A1)
- Pasteurella multocida (strain Pm70): anmK (Q9CK07)
- Pectobacterium atrosepticum (strain SCRI 1043 / ATCC BAA-672) (Erwinia carotovora subsp. atroseptica): anmK (Q6D5V5)
- Pectobacterium carotovorum subsp. carotovorum (strain PC1): anmK (C6DK28)
- Pelagibacter ubique (strain HTCC1062): anmK (Q4FMN4)
- Phenylobacterium zucineum (strain HLK1): anmK (B4RCQ8)
- Photobacterium profundum (strain SS9): anmK (Q6LRE4)
- Photorhabdus laumondii subsp. laumondii (strain DSM 15139 / CIP 105565 / TT01) (Photorhabdus luminescens subsp. laumondii): anmK (Q7N3W4)
- Picosynechococcus sp. (strain ATCC 27264 / PCC 7002 / PR-6) (Agmenellum quadruplicatum): anmK (B1XMP0)
- Prochlorococcus marinus (strain MIT 9211): anmK (A9B9H1)
- Prochlorococcus marinus (strain MIT 9303): anmK (A2C698)
- Prochlorococcus marinus (strain MIT 9313): anmK (Q7V5D4)
- Prochlorococcus marinus (strain NATL1A): anmK (A2BZQ6)
- Prochlorococcus marinus (strain NATL2A): anmK (Q46HU0)
- Prochlorococcus marinus (strain SARG / CCMP1375 / SS120): anmK (Q7VEB3)
- Proteus mirabilis (strain HI4320): anmK (B4EWL8)
- Pseudoalteromonas atlantica (strain T6c / ATCC BAA-1087): anmK (Q15RS7)
- Pseudoalteromonas translucida (strain TAC 125): anmK (Q3ICY1)
- Pseudomonas aeruginosa (strain ATCC 15692 / DSM 22644 / CIP 104116 / JCM 14847 / LMG 12228 / 1C / PRS 101 / PAO1): anmK (Q9I5Q5)
- Pseudomonas fluorescens (strain ATCC BAA-477 / NRRL B-23932 / Pf-5): anmK (Q4K515)
- Pseudomonas fluorescens (strain Pf0-1): anmK (Q3K5W7)
- Pseudomonas paraeruginosa (strain DSM 24068 / PA7) (Pseudomonas aeruginosa (strain PA7)): anmK (A6UZG7)
- Pseudomonas putida (strain ATCC 47054 / DSM 6125 / CFBP 8728 / NCIMB 11950 / KT2440): anmK (Q88QQ4)
- Pseudomonas savastanoi pv. phaseolicola (strain 1448A / Race 6) (Pseudomonas syringae pv. phaseolicola (strain 1448A / Race 6)): anmK (Q48NN5)
- Pseudomonas syringae pv. syringae (strain B728a): anmK (Q4ZMM5)
- Pseudomonas syringae pv. tomato (strain ATCC BAA-871 / DC3000): anmK (Q889Z1)
- Psychrobacter arcticus (strain DSM 17307 / VKM B-2377 / 273-4): anmK (Q4FQ90)
- Psychrobacter cryohalolentis (strain ATCC BAA-1226 / DSM 17306 / VKM B-2378 / K5): anmK (Q1Q8F6)
- Ralstonia nicotianae (strain ATCC BAA-1114 / GMI1000) (Ralstonia solanacearum): anmK (Q8Y241)
- Rhizobium etli (strain ATCC 51251 / DSM 11541 / JCM 21823 / NBRC 15573 / CFN 42): anmK (Q2K7Z9)
- Rhizobium johnstonii (strain DSM 114642 / LMG 32736 / 3841) (Rhizobium leguminosarum bv. viciae): anmK (Q1MG48)
- Rhizobium meliloti (strain 1021) (Ensifer meliloti) (Sinorhizobium meliloti): anmK (Q92PK6)
- Rhizobium rhizogenes (strain K84 / ATCC BAA-868) (Agrobacterium radiobacter): anmK (B9JJK5)
- Rhizorhabdus wittichii (strain DSM 6014 / CCUG 31198 / JCM 15750 / NBRC 105917 / EY 4224 / RW1) (Sphingomonas wittichii): anmK (A5V6F9)
- Rhodococcus erythropolis (strain PR4 / NBRC 100887): anmK (C0ZSV1)
- Rhodopseudomonas palustris (strain ATCC BAA-98 / CGA009): anmK (Q6N702)
- Rhodopseudomonas palustris (strain BisB18): anmK (Q213P4)
- Rhodopseudomonas palustris (strain HaA2): anmK (Q2IVR1)
- Rhodospirillum rubrum (strain ATCC 11170 / ATH 1.1.1 / DSM 467 / LMG 4362 / NCIMB 8255 / S1): anmK (Q2RSR4)
- Rippkaea orientalis (strain PCC 8801 / RF-1) (Cyanothece sp. (strain PCC 8801)): anmK (B7K165)
- Roseobacter denitrificans (strain ATCC 33942 / OCh 114) (Erythrobacter sp. (strain OCh 114)) (Roseobacter denitrificans): anmK (Q164E0)
- Ruegeria pomeroyi (strain ATCC 700808 / DSM 15171 / DSS-3) (Silicibacter pomeroyi): anmK (Q5LQK6)
- Ruegeria sp. (strain TM1040) (Silicibacter sp.): anmK (Q1GI59)
- Saccharophagus degradans (strain 2-40 / ATCC 43961 / DSM 17024): anmK (Q21LT1)
- Salinibacter ruber (strain DSM 13855 / M31): anmK (Q2RZV7)
- Salmonella agona (strain SL483): anmK (B5F6K1)
- Salmonella arizonae (strain ATCC BAA-731 / CDC346-86 / RSK2980): anmK (A9MEH5)
- Salmonella choleraesuis (strain SC-B67): anmK (Q57PJ1)
- Salmonella dublin (strain CT_02021853): anmK (B5FIF7)
- Salmonella enteritidis PT4 (strain P125109): anmK (B5QV13)
- Salmonella gallinarum (strain 287/91 / NCTC 13346): anmK (B5RAL3)
- Salmonella heidelberg (strain SL476): anmK (B4THC3)
- Salmonella newport (strain SL254): anmK (B4T583)
- Salmonella paratyphi A (strain AKU_12601): anmK (B5BKC3)
- Salmonella paratyphi A (strain ATCC 9150 / SARB42): anmK (Q5PIK4)
- Salmonella paratyphi B (strain ATCC BAA-1250 / SPB7): anmK (A9N037)
- Salmonella paratyphi C (strain RKS4594): anmK (C0Q5T6)
- Salmonella schwarzengrund (strain CVM19633): anmK (B4TV05)
- Salmonella typhi: anmK (Q8Z6Q0)
- Salmonella typhimurium (strain LT2 / SGSC1412 / ATCC 700720): anmK (Q8ZPN1)
- Serratia proteamaculans (strain 568): anmK (A8GDX7)
- Shewanella amazonensis (strain ATCC BAA-1098 / SB2B): anmK (A1S3U9)
- Shewanella baltica (strain OS155 / ATCC BAA-1091): anmK (A3D1S4)
- Shewanella baltica (strain OS185): anmK (A6WKM4)
- Shewanella baltica (strain OS195): anmK (A9L5K3)
- Shewanella baltica (strain OS223): anmK (B8EBT5)
- Shewanella denitrificans (strain OS217 / ATCC BAA-1090 / DSM 15013): anmK (Q12KD5)
- Shewanella frigidimarina (strain NCIMB 400): anmK (Q07YV2)
- Shewanella halifaxensis (strain HAW-EB4): anmK (B0TIR7)
- Shewanella loihica (strain ATCC BAA-1088 / PV-4): anmK (A3QBP3)
- Shewanella oneidensis (strain ATCC 700550 / JCM 31522 / CIP 106686 / LMG 19005 / NCIMB 14063 / MR-1): anmK (Q8EHB5)
- Shewanella pealeana (strain ATCC 700345 / ANG-SQ1): anmK (A8H183)
- Shewanella piezotolerans (strain WP3 / JCM 13877): anmK (B8CQQ1)
- Shewanella putrefaciens (strain CN-32 / ATCC BAA-453): anmK (A4Y4H1)
- Shewanella sediminis (strain HAW-EB3): anmK (A8FS90)
- Shewanella sp. (strain ANA-3): anmK (A0KZR5)
- Shewanella sp. (strain MR-4): anmK (Q0HG64)
- Shewanella sp. (strain MR-7): anmK (Q0HSF7)
- Shewanella sp. (strain W3-18-1): anmK (A1RMG0)
- Shewanella woodyi (strain ATCC 51908 / MS32): anmK (B1KI25)
- Shigella boydii serotype 18 (strain CDC 3083-94 / BS512): anmK (B2U2E0)
- Shigella boydii serotype 4 (strain Sb227): anmK (Q320Z7)
- Shigella dysenteriae serotype 1 (strain Sd197): anmK (Q32FD3)
- Shigella flexneri: anmK (Q83KX8)
- Shigella flexneri serotype 5b (strain 8401): anmK (Q0T4D5)
- Shigella sonnei (strain Ss046): anmK (Q3Z1Z6)
- Sinorhizobium medicae (strain WSM419) (Ensifer medicae): anmK (A6U9I7)
- Sodalis glossinidius (strain morsitans): anmK (Q2NT05)
- Streptomyces avermitilis (strain ATCC 31267 / DSM 46492 / JCM 5070 / NBRC 14893 / NCIMB 12804 / NRRL 8165 / MA-4680): anmK (Q82MF1)
- Streptomyces coelicolor (strain ATCC BAA-471 / A3(2) / M145): anmK (Q9EWI9)
- Sulfurimonas denitrificans (strain ATCC 33889 / DSM 1251) (Thiomicrospira denitrificans (strain ATCC 33889 / DSM 1251)): anmK (Q30NT6)
- Sulfurovum sp. (strain NBC37-1): anmK (A6Q9N6)
- Synechococcus elongatus (strain ATCC 33912 / PCC 7942 / FACHB-805) (Anacystis nidulans R2): anmK (Q31P96)
- Synechococcus sp. (strain ATCC 27144 / PCC 6301 / SAUG 1402/1) (Anacystis nidulans): anmK (Q5N4X3)
- Synechococcus sp. (strain CC9311): anmK (Q0I762)
- Synechococcus sp. (strain CC9605): anmK (Q3AH85)
- Synechococcus sp. (strain CC9902): anmK (Q3AZX9)
- Synechococcus sp. (strain JA-2-3B'a(2-13)) (Cyanobacteria bacterium Yellowstone B-Prime): anmK (Q2JK57)
- Synechococcus sp. (strain WH7803): anmK (A5GNU1)
- Synechocystis sp. (strain ATCC 27184 / PCC 6803 / Kazusa): anmK (P74706)
- Thermosynechococcus vestitus (strain NIES-2133 / IAM M-273 / BP-1): anmK (Q8DGC2)
- Thiobacillus denitrificans (strain ATCC 25259 / T1): anmK (Q3SLK0)
- Trichormus variabilis (strain ATCC 29413 / PCC 7937) (Anabaena variabilis): anmK (Q3M7P3)
- Variovorax paradoxus (strain S110): anmK (C5CM20)
- Vibrio cholerae serotype O1 (strain ATCC 39315 / El Tor Inaba N16961): anmK (Q9KU38)
- Vibrio parahaemolyticus serotype O3:K6 (strain RIMD 2210633): anmK (Q87S80)
- Vibrio vulnificus (strain CMCP6): anmK (Q8DET7)
- Vibrio vulnificus (strain YJ016): anmK (Q7MNL7)
- Xanthobacter versatilis: anmK (A7INU8)
- Xanthomonas campestris pv. campestris (strain 8004): anmK (Q4UPQ7)
- Xanthomonas campestris pv. campestris (strain ATCC 33913 / DSM 3586 / NCPPB 528 / LMG 568 / P 25): anmK (Q8P473)
- Xanthomonas citri pv. citri (strain 306): anmK (Q8PFS9)
- Xanthomonas euvesicatoria pv. vesicatoria (strain 85-10) (Xanthomonas campestris pv. vesicatoria): anmK (Q3BNC0)
- Xanthomonas oryzae pv. oryzae (strain KACC10331 / KXO85): anmK (Q5H5K4)
- Xanthomonas oryzae pv. oryzae (strain MAFF 311018): anmK (Q2P894)
- Xylella fastidiosa (strain 9a5c): anmK (Q9PGY0)
- Xylella fastidiosa (strain Temecula1 / ATCC 700964): anmK (Q87F08)
- Yersinia enterocolitica serotype O:8 / biotype 1B (strain NCTC 13174 / 8081): anmK (A1JNW9)
- Yersinia pestis: anmK (Q0WEF0)
- Yersinia pestis (strain Pestoides F): anmK (A4TIR8)
- Yersinia pestis bv. Antiqua (strain Antiqua): anmK (Q1C788)
- Yersinia pestis bv. Antiqua (strain Nepal516): anmK (Q1CIM2)
- Yersinia pseudotuberculosis serotype I (strain IP32953): anmK (Q66A46)
- Yersinia pseudotuberculosis serotype O:1b (strain IP 31758): anmK (A7FHL7)
- Yersinia pseudotuberculosis serotype O:3 (strain YPIII): anmK (B1JJ75)
- Zymomonas mobilis subsp. mobilis (strain ATCC 31821 / ZM4 / CP4): anmK (Q5NLZ4)
